Relations of Homo sapiens CBS in Comparative Toxicogenomics Database, through Pathway Commons
This database curates links between chemicals and genes. Its gene-to-gene pairs are inferred by rule, often only because both genes are linked to the same chemical, so the cited papers may not show a direct effect.

CBS catalyses a step that follows the step catalysed by CTH [PMID 6456763, 10052942, 10212249, 11524006, 18029544, 19261609 and 2 more]; CTSLP8 [PMID 33180827, 34510316]; DEK [PMID 28558019, 33180827]; G3BP1 [PMID 33180827, 35945655]; NR1I3 [PMID 32428594, 33180827]; PKM [PMID 22574221, 33180827]; YWHAZ [PMID 33180827, 35945655].
CBS changes the state of CASP3 [PMID 21951228, 26422756].
CBS controls consumption of Arsenic [PMID 20600216, 20670920].
CBS controls production of hydrogen sulfide [PMID 19531479, 21951228].
CBS has its expression controlled by FGF2 [PMID 37664457]; NOG [PMID 27188386]; TP53 [PMID 15016801].
CBS has its state changed by AQP7 [PMID 11972053, 32406909]; AQP9 [PMID 11972053, 19341753, 32406909]; AS3MT [PMID 28537708, 32406909]; CTSL [PMID 23968587, 32406909]; GSTO1 [PMID 16930657, 32406909]; OGA; PNP [PMID 12928150, 19248796, 32406909]; SLCO1B1 [PMID 16479312, 32406909].
CBS is affected by 1-nitropyrene [PMID 19041380]; 17beta-hydroxy-5alpha-androstan-3-one [PMID 17854288]; 2,3,7,8-tetrachlorodibenzodioxine [PMID 19770486, 20106945, 21215274, 21632981, 21724226, 28213091 and 1 more]; 4,4'-sulfonyldiphenol [PMID 27685785]; 4-hydroxyphenylacetic acid [PMID 19733148]; 5-fluorouracil; Arsenic [PMID 18487201, 25304211]; L-ascorbic acid [PMID 19197388]; L-cysteine [PMID 21951228]; N(alpha)-methyl-L-tryptophan [PMID 31054353]; N-methyl-4-phenylpyridinium [PMID 24810058]; Resveratrol [PMID 23557933]; Rosiglitazone [PMID 25572481]; acrolein [PMID 32699268]; all-trans-retinoic acid [PMID 19960509, 23724009, 33167477]; alpha-pinene [PMID 32699268]; arsenite(3-) [PMID 32406909]; avobenzone [PMID 31016361]; benzo[a]pyrene [PMID 27901495, 32234424]; bisphenol A [PMID 20678512, 25181051, 30245210, 30816183, 30903817, 32528016 and 3 more]; butan-1-ol [PMID 29432896]; caffeine [PMID 35688186]; carbamazepine [PMID 24752500]; carbonates [PMID 19733148]; cisplatin [PMID 27392435, 27594783].
CBS is affected by copper(II) sulfate [PMID 19549813]; cyclosporin A [PMID 20106945, 21632981, 25562108, 27989131]; deoxynivalenol [PMID 31863870]; diclofenac [PMID 24752500]; disodium selenite [PMID 24383545]; dorsomorphin [PMID 27188386]; entinostat [PMID 26272509, 27188386]; enzyme inhibitor [PMID 23301498]; ethanol [PMID 28986285]; formaldehyde [PMID 27664576]; gallic acid [PMID 34408198]; glycidyl methacrylate [PMID 36641056]; hydroquinone [PMID 31256213]; indometacin [PMID 17401462]; methyl methanesulfonate [PMID 23649840]; methylmercury chloride [PMID 23103053, 23179753, 26272509, 27188386]; nitrogen dioxide [PMID 19733148]; ozone [PMID 32699268]; paracetamol [PMID 22230336]; paraquat [PMID 30265375]; peroxynitrous acid [PMID 19733148]; pinostrobin [PMID 37777166]; progesterone [PMID 21795739, 22238285]; quercetin [PMID 21632981]; ribonucleotide.
CBS is affected by rotenone [PMID 24810058]; silicon dioxide [PMID 25351596]; sodium arsenite [PMID 24866292]; sunitinib [PMID 31533062]; tert-butyl hydroperoxide [PMID 15336504, 27509014]; trichostatin A [PMID 24935251, 26272509, 27188386]; tunicamycin [PMID 29453283]; valproic acid [PMID 23179753, 24383497, 26272509, 27188386]; volatile organic compound [PMID 32699268]; zoledronic acid [PMID 24714768].
CBS is in a complex with G3BP1.